Dihydroneopterin aldolase (folB, PA0582); also called DHNA

Organism: Pseudomonas aeruginosa PAO1
General function: Involved in dihydroneopterin aldolase activity
Specific function: Catalyzes the conversion of 7,8-dihydroneopterin to 6- hydroxymethyl-7,8-dihydropterin. Can use L-threo-dihydroneopterin and D-erythro-dihydroneopterin as substrates for the formation of 6-hydroxymethyldihydropterin, but it can also catalyze the epimerization of carbon 2' of dihydroneopterin and dihydromonapterin at appreciable velocity

Metabolites:
2-Amino-4-hydroxy-6-hydroxymethyl-7,8-dihydropteridine; 6-Hydroxymethyl dihydropterin; 7,8-Dihydroneopterin; Glycolaldehyde

Gene Ontology:
Function: aldehyde-lyase activity; carbon-carbon lyase activity; catalytic activity; dihydroneopterin aldolase activity; lyase activity
Process: cellular aromatic compound metabolic process; cellular metabolic process; folic acid and derivative metabolic process; metabolic process